Regulator: CSNK2A1
Type: protein
Organism: Homo sapiens
Identifier: P68400
Protein name: Casein kinase II subunit alpha

Targets:
CSNK2A1 up-regulates ABCC1 by phosphorylation at Thr249. PMID 22695718
CSNK2A1 up-regulates the activity of ACE by phosphorylation at Ser1299. PMID 12386153
CSNK2A1 up-regulates AKT (protein family) by phosphorylation at Ser129. PMID 15818404, PMID 21735093
CSNK2A1 up-regulates AKT1 by phosphorylation at Ser129. PMID 21735093, PMID 15818404
CSNK2A1 up-regulates ANP32B by phosphorylation at Thr244. PMID 19130553, PMID 17178712
CSNK2A1 up-regulates the activity of APEX1 by phosphorylation at Ser123. PMID 10023679
CSNK2A1 up-regulates ATF1 by phosphorylation at Ser63. PMID 8663317
CSNK2A1 up-regulates the activity of ATXN3 by phosphorylation at Ser347, Ser236, Ser335. PMID 19542537
CSNK2A1 up-regulates the activity of BID by phosphorylation at Ser64, Thr59. PMID 11583622
CSNK2A1 up-regulates the activity of CACNA1S by phosphorylation at Ser1575. PMID 20937870
CSNK2A1 up-regulates CAPZA1 by phosphorylation at Ser9. PMID 15831458
CSNK2A1 up-regulates the activity of CAST by phosphorylation at Ser655. PMID 29581866
CSNK2A1 up-regulates the activity of CAV2 by phosphorylation at Ser36, Ser23. PMID 12743374
CSNK2A1 up-regulates CBX5 by phosphorylation at Ser14, Ser13, Ser11, Ser12. PMID 21245376
CSNK2A1 up-regulates the activity of CCAR2 by phosphorylation at Thr454. PMID 24962073
CSNK2A1 up-regulates CD5 by phosphorylation at Ser485, Ser483, Ser482. PMID 9834084
CSNK2A1 up-regulates the activity of CDC25B by phosphorylation at Ser187, Ser186. PMID 12527891
CSNK2A1 up-regulates CDC27 by phosphorylation at Ser154. PMID 21209074
CSNK2A1 up-regulates the activity of CDC37 by phosphorylation at Ser13. PMID 12930845
CSNK2A1 up-regulates the activity of CDH1 by phosphorylation at Ser851, Ser853, Ser838. PMID 10671552
CSNK2A1 up-regulates CDK1 by phosphorylation at Ser39. PMID 15788687
CSNK2A1 up-regulates the activity of CEBPD by phosphorylation at Ser57. PMID 25680545
CSNK2A1 up-regulates the activity of CERS4 by phosphorylation at Ser347, Ser350, Ser349, Ser342. PMID 26887952
CSNK2A1 up-regulates the activity of CERS5 by phosphorylation at Ser350, Ser355, Ser356, Ser354. PMID 26887952
CSNK2A1 up-regulates the activity of CERS6 by phosphorylation at Ser346, Ser347, Ser345, Ser341. PMID 26887952
CSNK2A1 up-regulates CFTR by phosphorylation at Ser422. PMID 21930781
CSNK2A1 up-regulates CLIP1 by phosphorylation at Ser1364. PMID 20664522
CSNK2A1 up-regulates CORO1C by phosphorylation at Ser463. PMID 22355754
CSNK2A1 stabilizes CTNNB1 by phosphorylation at Ser29, Thr102, Thr112. PMID 12432063
CSNK2A1 up-regulates the activity of CTNNB1 by phosphorylation at Ser29, Thr393, Thr102, Thr112. PMID 12432063, PMID 12700239
CSNK2A1 up-regulates DAXX by phosphorylation at Ser737, Ser739. PMID 21474068
CSNK2A1 up-regulates DEK by phosphorylation at Ser32. PMID 15199154, PMID 16809543
CSNK2A1 up-regulates the activity of DTD1 by phosphorylation at Thr187, Ser196, Ser182, Ser204, Ser194, Ser205, Ser181, Ser197, Ser179. PMID 25258324
CSNK2A1 up-regulates the activity of EIF2B5 by phosphorylation at Ser717, Ser718. PMID 11500362
CSNK2A1 up-regulates EIF2S2 by phosphorylation at Ser2, Ser67. PMID 16225457
CSNK2A1 up-regulates the activity of EIF3J by phosphorylation at Ser127. PMID 25887626
CSNK2A1 up-regulates the activity of EIF4G2 by phosphorylation at Ser902. PMID 29530922
CSNK2A1 up-regulates EIF5 by phosphorylation at Ser390, Ser389. PMID 16227438, PMID 18649047
CSNK2A1 up-regulates the activity of EIF5 by phosphorylation at Ser174. PMID 11861906
CSNK2A1 up-regulates EXOSC9 by phosphorylation at Ser394, Ser392. PMID 19217413
CSNK2A1 up-regulates the activity of FGF14 by phosphorylation at Ser228, Ser230. PMID 26917740
CSNK2A1 up-regulates FOSB by phosphorylation at Ser27. PMID 17241283
CSNK2A1 up-regulates the activity of G6PD by phosphorylation at Thr145. PMID 37478541
CSNK2A1 up-regulates the activity of GTF2A1 by phosphorylation at Ser281, Ser321, Ser316, Ser280. PMID 11278496
CSNK2A1 up-regulates the activity of GTF2A1L by phosphorylation at Ser418, Ser357, Ser356, Ser423. PMID 12107178
CSNK2A1 up-regulates HDAC1 by phosphorylation at Ser423, Ser421. PMID 11602581
CSNK2A1 up-regulates HDAC2 by phosphorylation at Ser394. PMID 12082111, PMID 20388487
CSNK2A1 up-regulates the activity of HDAC2 by phosphorylation at Ser424, Ser422. PMID 12082111
CSNK2A1 up-regulates the activity of HDAC3 by phosphorylation at Ser424. PMID 15805470
CSNK2A1 up-regulates the activity of HES6 by phosphorylation at Ser183. PMID 12972610
CSNK2A1 up-regulates the activity of HMOX2 by phosphorylation at Ser79. PMID 14527438
CSNK2A1 up-regulates the activity of HSF1 by phosphorylation at Thr142. PMID 12659875
CSNK2A1 up-regulates the activity of IFI16 by phosphorylation at Ser132. PMID 11115400
CSNK2A1 stabilizes IGFBP3 by phosphorylation at Ser138, Ser140. PMID 10650937
CSNK2A1 up-regulates the activity of IL16 by phosphorylation at Ser743. PMID 12450396
CSNK2A1 up-regulates the activity of KDM1A by phosphorylation at Ser131, Ser137. PMID 25999347
CSNK2A1 stabilizes KIR3DL1 by phosphorylation at Ser388, Ser385. PMID 17911614
CSNK2A1 up-regulates the activity of KLF1 by phosphorylation at Thr23. PMID 9722526
CSNK2A1 up-regulates LEF1 by phosphorylation. PMID 15747065, PMID 2861485, PMID 19623618
CSNK2A1 up-regulates the activity of LIG1 by phosphorylation at Ser66. PMID 12851383
CSNK2A1 up-regulates MAZ by phosphorylation at Ser460. PMID 10448092
CSNK2A1 up-regulates MCM2 by phosphorylation at Ser13. PMID 16446360
CSNK2A1 up-regulates MDC1 by phosphorylation at Thr455, Thr378, Ser299, Ser376, Thr301. PMID 18678890, PMID 19230643
CSNK2A1 up-regulates the activity of MECOM by phosphorylation at Ser1037, Ser726. PMID 23858473
CSNK2A1 up-regulates the activity of MEF2C by phosphorylation at Ser59. PMID 8663403
CSNK2A1 up-regulates the activity of MRE11 by phosphorylation at Ser561, Ser689, Ser688, Ser558. PMID 28436950
CSNK2A1 up-regulates the activity of MUS81 by phosphorylation at Ser87. PMID 29850896
CSNK2A1 up-regulates the activity of MYF5 by phosphorylation at Ser133, Ser49. PMID 9461343
CSNK2A1 up-regulates MYH9 by phosphorylation at Ser1943. PMID 17567956, PMID 22123909, PMID 18971378, PMID 21316371
CSNK2A1 up-regulates the activity of NKX2-5 by phosphorylation at Ser164. PMID 9858576
CSNK2A1 up-regulates the activity of NOL3 by phosphorylation at Thr149. PMID 12191471
CSNK2A1 up-regulates NPHP1 by phosphorylation at Ser121, Ser123, Ser126. PMID 16308564
CSNK2A1 up-regulates the activity of OTUB1 by phosphorylation at Ser16. PMID 34785775
CSNK2A1 up-regulates the activity of OTUD5 by phosphorylation at Ser177. PMID 22245969
CSNK2A1 up-regulates the activity of PACS1 by phosphorylation at Ser278. PMID 14633983
CSNK2A1 up-regulates PDCD5 by phosphorylation at Ser119. PMID 19616514
CSNK2A1 up-regulates PDCL by phosphorylation at Ser19, Ser20, Ser18. PMID 16717095
CSNK2A1 up-regulates the activity of PHF8 by phosphorylation at Ser854. PMID 33010150
CSNK2A1 up-regulates PIAS1 by phosphorylation at Ser466, Ser467, Ser468. PMID 19217413
CSNK2A1 up-regulates the activity of PIK3R1 by phosphorylation at Ser608. PMID 14729945
CSNK2A1 up-regulates PIP4K2A by phosphorylation at Ser304. PMID 10508590
CSNK2A1 up-regulates PKD2 by phosphorylation at Ser812. PMID 14742446
CSNK2A1 up-regulates the activity of PPP1R1B by phosphorylation at Ser102, Ser45. PMID 2557337
CSNK2A1 up-regulates PPP1R2 by phosphorylation at Ser121, Ser122. PMID 9405437
CSNK2A1 up-regulates the activity of PPP1R2 by phosphorylation at Ser87. PMID 8288648
CSNK2A1 up-regulates the activity of PPP1R8 by phosphorylation at Ser204, Thr161. PMID 9407077
CSNK2A1 up-regulates PRPF3 by phosphorylation at Thr494. PMID 17932117
CSNK2A1 up-regulates the activity of PSEN2 by phosphorylation at Ser335, Ser327, Ser330. PMID 9558331
CSNK2A1 up-regulates PTGES3 by phosphorylation at Ser118, Ser113. PMID 15040786
CSNK2A1 up-regulates PTPRC by phosphorylation at Ser1001, Ser1005, Ser1009, Ser1004. PMID 10066810
CSNK2A1 stabilizes PTPRCAP by phosphorylation at Ser153. PMID 30482149
CSNK2A1 up-regulates the activity of PTPRJ by phosphorylation at Thr1318. PMID 24583284
CSNK2A1 up-regulates RANGAP1 by phosphorylation at Ser358. PMID 16428860
CSNK2A1 up-regulates the activity of RELA by phosphorylation at Ser543, Ser529. PMID 10938077
CSNK2A1 stabilizes RIOK1 by phosphorylation at Thr410. PMID 29384474
CSNK2A1 up-regulates RNF7 by phosphorylation at Thr10. PMID 12748192
CSNK2A1 up-regulates the activity of RPS6KA4 by phosphorylation at Ser324. PMID 19933278
CSNK2A1 up-regulates the activity of SCN2A by phosphorylation at Ser1126, Ser1124, Ser1112. PMID 19064667
CSNK2A1 up-regulates the activity of SEC63 by phosphorylation at Ser576, Ser748, Ser574. PMID 23287549
CSNK2A1 up-regulates the activity of SERINC3 by phosphorylation at Ser380, Ser383. PMID 30135209
CSNK2A1 up-regulates SHOX by phosphorylation at Ser106. PMID 16325853
CSNK2A1 up-regulates the activity of SLC29A1 by phosphorylation at Ser254. PMID 17520485
CSNK2A1 up-regulates the activity of SLITRK1 by phosphorylation at Ser695. PMID 19640509
CSNK2A1 stabilizes SNAI1 by phosphorylation at Ser11. PMID 19923321
CSNK2A1 up-regulates SNAI1 by phosphorylation at Ser92. PMID 19923321
CSNK2A1 up-regulates SNCA by phosphorylation at Ser87. PMID 10617630
CSNK2A1 up-regulates the activity of SRF by phosphorylation at Ser77, Ser83, Ser79, Ser85. PMID 2046671
CSNK2A1 up-regulates SSB by phosphorylation at Ser366. PMID 18257391
CSNK2A1 up-regulates STX1A by phosphorylation at Ser14. PMID 11846792
CSNK2A1 up-regulates the activity of TCF7L2 by phosphorylation at Ser60, Ser58, Ser59. PMID 11711551
CSNK2A1 up-regulates the activity of TCOF1 by phosphorylation at Thr210. PMID 25064736
CSNK2A1 up-regulates TERF1 by phosphorylation at Thr122. PMID 18347021
CSNK2A1 up-regulates TFAP2A by phosphorylation at Ser429. PMID 21777522
CSNK2A1 up-regulates TLE1 by phosphorylation at Ser253, Ser239. PMID 22354967, PMID 15367661
CSNK2A1 up-regulates TNFAIP1 by phosphorylation at Ser280. PMID 19851886
CSNK2A1 up-regulates the activity of TOP1 by phosphorylation at Ser10. PMID 18408216
CSNK2A1 up-regulates TOP2A by phosphorylation at Ser1525. PMID 19098900
CSNK2A1 up-regulates the activity of TP53 by phosphorylation at Ser392. PMID 10747897
CSNK2A1 up-regulates the activity of TSPY1 by phosphorylation at Thr300. PMID 16426576
CSNK2A1 up-regulates TWIST1 by phosphorylation at Ser18, Ser20. PMID 21559372
CSNK2A1 up-regulates the activity of UBE2R2 by phosphorylation at Ser233. PMID 12037680
CSNK2A1 stabilizes USP7 by phosphorylation at Ser18. PMID 22361354
CSNK2A1 up-regulates VAMP4 by phosphorylation at Ser30. PMID 14608369
CSNK2A1 up-regulates VDR by phosphorylation at Ser208. PMID 17368182
CSNK2A1 up-regulates the activity of VTN by phosphorylation at Thr69, Thr76. PMID 9733784
CSNK2A1 up-regulates WAS by phosphorylation at Ser484, Ser483. PMID 12769847
CSNK2A1 up-regulates the activity of XPC by phosphorylation at Ser94. PMID 29660033
CSNK2A1 up-regulates XRCC1 by phosphorylation at Ser485, Ser518, Thr519, Thr488, Thr523. PMID 20471329, PMID 15367657
CSNK2A1 up-regulates the activity of XRCC1 by phosphorylation at Ser475. PMID 15066279
CSNK2A1 up-regulates YY1 by phosphorylation at Ser118. PMID 23226345
CSNK2A1 down-regulates AMPH by phosphorylation at Thr350, Thr387. PMID 16945112
CSNK2A1 down-regulates the activity of AQP4 by phosphorylation at Ser285, Ser316, Ser276. PMID 11742978
CSNK2A1 down-regulates ARNT by phosphorylation at Ser77. PMID 16129408
CSNK2A1 down-regulates ATF1 by phosphorylation at Ser38, Ser44, Ser36, Ser41. PMID 20730097
CSNK2A1 destabilizes ATF4 by phosphorylation at Ser215. PMID 23123191
CSNK2A1 destabilizes BMI1 by phosphorylation at Ser110. PMID 28270146
CSNK2A1 destabilizes BRMS1 by phosphorylation at Ser30. PMID 26980766
CSNK2A1 down-regulates the activity of C1R by phosphorylation at Ser206. PMID 8635594
CSNK2A1 down-regulates the activity of CALM1 by phosphorylation at Thr118, Ser102, Ser82, Thr80. PMID 26675311
CSNK2A1 down-regulates the activity of CARD9 by phosphorylation at Thr531, Thr533. PMID 17936701
CSNK2A1 down-regulates CARD9 by phosphorylation at Thr533, Thr531. PMID 17936701
CSNK2A1 down-regulates CASP2 by phosphorylation at Ser157. PMID 16193064
CSNK2A1 down-regulates CBX1 by phosphorylation at Thr51. PMID 19657222
CSNK2A1 down-regulates the activity of CCNF by phosphorylation at Ser621. PMID 29021214
CSNK2A1 down-regulates CDC25C by phosphorylation at Thr236. PMID 15064744
CSNK2A1 down-regulates the activity of CDC34 by phosphorylation at Ser203, Ser236, Ser222, Ser231, Thr233. PMID 11546811
CSNK2A1 down-regulates CFTR by phosphorylation at Thr1471, Ser511. PMID 21930781
CSNK2A1 destabilizes CREB3 by phosphorylation at Ser46. PMID 31941600
CSNK2A1 down-regulates the activity of CTDP1 by phosphorylation at Ser740, Ser575. PMID 12591939
CSNK2A1 down-regulates CTNNA1 by phosphorylation at Ser641. PMID 19941816
CSNK2A1 down-regulates the activity of DDHD1 by phosphorylation at Ser92, Ser104, Ser711. PMID 11328814
CSNK2A1 down-regulates the activity of DDIT3 by phosphorylation at Ser30, Ser31, Ser15, Ser14. PMID 12876286
CSNK2A1 down-regulates DDX58 by phosphorylation at Thr770, Ser855, Ser854. PMID 21068236
CSNK2A1 down-regulates the activity of DNMT3A by phosphorylation at Ser390, Ser393. PMID 25066127
CSNK2A1 down-regulates the activity of EGR1 by phosphorylation at Thr391, Thr526, Ser378. PMID 8662759
CSNK2A1 down-regulates EIF4EBP1 by phosphorylation at Ser112. PMID 12588975
CSNK2A1 down-regulates the activity of ERCC3 by phosphorylation at Ser751. PMID 15549133
CSNK2A1 down-regulates ESR1 by phosphorylation at Ser282, Ser559. PMID 20043841
CSNK2A1 down-regulates the activity of F5 by phosphorylation at Ser692. PMID 9525959
CSNK2A1 down-regulates the activity of FAF1 by phosphorylation at Ser289, Ser291. PMID 12832043
CSNK2A1 down-regulates the activity of FANCD2 by phosphorylation at Ser882, Thr896, Ser891, Ser886, Thr884, Ser898. PMID 31167143
CSNK2A1 down-regulates FHOD3 by phosphorylation. PMID 21149568
CSNK2A1 down-regulates the activity of FKBP4 by phosphorylation at Thr143. PMID 9405642
CSNK2A1 down-regulates the activity of FUNDC1 by phosphorylation at Ser13. PMID 24746696
CSNK2A1 down-regulates the activity of G3BP1 by phosphorylation at Ser149. PMID 27920254
CSNK2A1 destabilizes GBF1 by phosphorylation at Ser297, Ser292. PMID 29898406
CSNK2A1 down-regulates the activity of GGA1 by phosphorylation at Ser355. PMID 12060753
CSNK2A1 down-regulates the activity of GPI by phosphorylation at Ser185. PMID 15637053
CSNK2A1 down-regulates GRIN2B by phosphorylation at Ser1479. PMID 15537897
CSNK2A1 down-regulates HMGN1 by phosphorylation at Ser7, Ser89, Ser99, Ser8. PMID 10739259
CSNK2A1 down-regulates the activity of HNRNPC by phosphorylation at Ser260. PMID 15687492
CSNK2A1 down-regulates the activity of HOXB7 by phosphorylation at Thr204, Ser133. PMID 11290787
CSNK2A1 down-regulates HSP90AB1 by phosphorylation at Ser226, Ser255. PMID 18591256
CSNK2A1 down-regulates the activity of HSPH1 by phosphorylation at Ser509. PMID 12558502
CSNK2A1 down-regulates IKZF1 by phosphorylation at Ser295, Thr23, Ser63, Ser13, Ser101. PMID 21750978
CSNK2A1 destabilizes IP6K2 by phosphorylation at Ser347, Ser356. PMID 21262846
CSNK2A1 down-regulates JUN by phosphorylation at Thr231, Ser249. PMID 1516134
CSNK2A1 down-regulates MAX by phosphorylation at Ser11, Ser2. PMID 8018564
CSNK2A1 down-regulates MME by phosphorylation at Ser6. PMID 20957047
CSNK2A1 down-regulates the activity of MYB by phosphorylation at Ser12, Ser11. PMID 7735324
CSNK2A1 destabilizes MYC by phosphorylation at Ser267. PMID 22025562
CSNK2A1 down-regulates the activity of NASP by phosphorylation at Ser497. PMID 29733298
CSNK2A1 down-regulates NFKBIA by phosphorylation at Ser293, Ser288, Thr291, Ser283. PMID 8622692
CSNK2A1 destabilizes NFKBIA by phosphorylation at Ser36, Ser32. PMID 10398585
CSNK2A1 down-regulates NR1H3 by phosphorylation at Ser198. PMID 18250151
CSNK2A1 down-regulates the activity of PIN4 by phosphorylation at Ser19. PMID 12860119
CSNK2A1 down-regulates PML by phosphorylation at Ser518, Ser565. PMID 16873060
CSNK2A1 down-regulates the activity of PTEN by phosphorylation at Ser380, Ser370, Thr366, Ser385, Thr383, Thr382. PMID 21779440, PMID 12297295
CSNK2A1 down-regulates RRN3 by phosphorylation at Ser170, Ser172. PMID 18559419
CSNK2A1 down-regulates SEPTIN2 by phosphorylation at Ser218. PMID 16857012
CSNK2A1 down-regulates SET by phosphorylation at Ser9. PMID 23374587
CSNK2A1 destabilizes SLBP by phosphorylation at Thr61; target modified by phosphorylation:Thr62. PMID 18490441
CSNK2A1 down-regulates the activity of SLC9A5 by phosphorylation at Thr714, Ser712, Ser709, Ser702, Ser711. PMID 21296876
CSNK2A1 down-regulates SLK by phosphorylation at Ser348, Ser347. PMID 16837460
CSNK2A1 down-regulates the activity of SNCA by phosphorylation at Ser129. PMID 10617630
CSNK2A1 down-regulates the activity of SP1 by phosphorylation at Thr579. PMID 9153193
CSNK2A1 down-regulates SPIB by phosphorylation at Ser129, Ser144, Ser37, Ser146. PMID 10618498
CSNK2A1 down-regulates SPTBN1 by phosphorylation at Ser2110, Thr2159. PMID 17088250
CSNK2A1 down-regulates the activity of SSRP1 by phosphorylation at Ser688, Ser657, Ser510. PMID 15659405
CSNK2A1 down-regulates STARD10 by phosphorylation at Ser284. PMID 17561512
CSNK2A1 down-regulates TELO2 by phosphorylation at Ser491, Ser487. PMID 23263282, PMID 20864032
CSNK2A1 destabilizes TOP2A by phosphorylation at Ser1365. PMID 21254166
CSNK2A1 down-regulates the activity of TP53 by phosphorylation at Thr155. PMID 12628923
CSNK2A1 down-regulates TTI1 by phosphorylation at Ser828. PMID 23263282
CSNK2A1 down-regulates WASF2 by phosphorylation at Ser488, Ser497, Ser484, Ser482. PMID 19012317
CSNK2A1 destabilizes WEE1 by phosphorylation at Ser121. PMID 16085715
CSNK2A1 down-regulates the activity of YWHAQ by phosphorylation at Ser232. PMID 25862939
CSNK2A1 down-regulates the activity of α-Catenin (protein family) by phosphorylation. PMID 19941816
CSNK2A1 acts, with unknown effect, on ABCF1 by phosphorylation at Ser140, Ser109. PMID 17894550
CSNK2A1 acts, with unknown effect, on ACACA by phosphorylation at Ser29. PMID 2900140
CSNK2A1 acts, with unknown effect, on AIP by phosphorylation at Ser43. PMID 12361709
CSNK2A1 acts, with unknown effect, on ARRB2 by phosphorylation at Thr382. PMID 11877451
CSNK2A1 acts, with unknown effect, on BRCA1 by phosphorylation at Ser1572. PMID 10403822
CSNK2A1 acts, with unknown effect, on CASQ2 by phosphorylation at Ser385. PMID 1985907
CSNK2A1 acts, with unknown effect, on CAV1 by phosphorylation at Ser88. PMID 8058322
CSNK2A1 acts, with unknown effect, on CLTB by phosphorylation at Ser11, Ser13. PMID 3128543
CSNK2A1 acts, with unknown effect, on EEF1B2 by phosphorylation at Ser112, Ser106. PMID 8547318
CSNK2A1 acts, with unknown effect, on EEF1D by phosphorylation at Ser162. PMID 21936567
CSNK2A1 acts, with unknown effect, on GAP43 by phosphorylation at Ser202, Ser203. PMID 1828073
CSNK2A1 acts, with unknown effect, on GMFB by phosphorylation at Ser53. PMID 7598724
CSNK2A1 acts, with unknown effect, on GYS1 by phosphorylation at Ser698, Ser10, Ser653, Ser649, Thr713, Ser645. PMID 2117608
CSNK2A1 acts, with unknown effect, on HCLS1 by phosphorylation at Thr16, Thr23. PMID 10806407
CSNK2A1 acts, with unknown effect, on HIF1A by phosphorylation at Thr796. PMID 17382325
CSNK2A1 acts, with unknown effect, on HMGA1 by phosphorylation at Ser99, Ser102, Ser103. PMID 2806554
CSNK2A1 acts, with unknown effect, on HSP90AA1 by phosphorylation at Ser263, Ser231. PMID 2492519
CSNK2A1 acts, with unknown effect, on IGF2R by phosphorylation at Ser2484, Ser2409. PMID 8318012
CSNK2A1 acts, with unknown effect, on IRS1 by phosphorylation at Thr88, Ser24, Ser99, Ser330, Thr811, Thr502. PMID 8349691
CSNK2A1 acts, with unknown effect, on KIF1C by phosphorylation at Ser1092. PMID 10559254
CSNK2A1 acts, with unknown effect, on L1CAM by phosphorylation at Ser1181. PMID 8592152
CSNK2A1 acts, with unknown effect, on MAPK9 by phosphorylation at Thr404, Ser407. PMID 11062067
CSNK2A1 acts, with unknown effect, on MS4A1 by phosphorylation at Thr250, Ser289, Ser231. PMID 7678037
CSNK2A1 acts, with unknown effect, on MYCN by phosphorylation at Ser263, Ser261. PMID 1425701
CSNK2A1 acts, with unknown effect, on PDCL by phosphorylation at Ser25. PMID 16717095
CSNK2A1 acts, with unknown effect, on PGR by phosphorylation at Ser81. PMID 7983041
CSNK2A1 acts, with unknown effect, on PSEN2 by phosphorylation at Ser19, Ser9, Ser7. PMID 8972483
CSNK2A1 acts, with unknown effect, on PSMA3 by phosphorylation at Ser250, Ser243. PMID 8619999
CSNK2A1 acts, with unknown effect, on PTPN1 by phosphorylation. PMID 9600099
CSNK2A1 acts, with unknown effect, on RGS19 by phosphorylation at Ser24. PMID 10760275
CSNK2A1 acts, with unknown effect, on RRAD by phosphorylation at Ser299, Ser290, Ser257, Ser273, Ser214. PMID 9677319
CSNK2A1 acts, with unknown effect, on SAT1 by phosphorylation at Ser146, Ser149. PMID 8954982
CSNK2A1 acts, with unknown effect, on SIRT1 by phosphorylation at Ser659, Ser661. PMID 19236849
CSNK2A1 acts, with unknown effect, on SLC18A2 by phosphorylation at Ser513, Ser511. PMID 9045708
CSNK2A1 acts, with unknown effect, on SMC3 by phosphorylation at Ser1067. PMID 18442975
CSNK2A1 acts, with unknown effect, on TOP2A by phosphorylation at Thr1343, Ser1377. PMID 9804834, PMID 7961967